ZNF451 (Homo sapiens): relations recorded in Comparative Toxicogenomics Database
Gene-to-gene relations here were derived automatically, often by joining two papers through a shared chemical. They need not mean that one gene acts on the other.

ZNF451 is affected by (-)-demecolcine [PMID 23649840]; 2,2',4,4'-Tetrabromodiphenyl ether [PMID 19095052]; Aflatoxin B2 alpha [PMID 30157460]; CGP 52608 [PMID 28238834]; Delta(9)-tetrahydrocannabinol [PMID 18454173]; FR900359 [PMID 37730182]; N(alpha)-methyl-L-tryptophan [PMID 31054353]; Resveratrol [PMID 23557933]; acrolein [PMID 32699268]; aflatoxin B1 [PMID 27153756]; alpha-pinene [PMID 32699268]; benzo[a]pyrene [PMID 30157460]; benzo[a]pyrene diol epoxide I [PMID 20018196]; butanal [PMID 26079696]; crocidolite asbestos [PMID 29523930]; cyclosporin A [PMID 25562108]; deguelin [PMID 33512557]; dicrotophos [PMID 28302478]; endosulfan [PMID 26722802]; ethyl methanesulfonate [PMID 23649840]; formaldehyde [PMID 23649840]; leflunomide [PMID 28988120]; methyl methanesulfonate [PMID 23649840]; methylmercury chloride [PMID 28001369]; ozone [PMID 32699268].
ZNF451 is affected by rifampicin [PMID 24552687]; temozolomide [PMID 31758290]; trichostatin A [PMID 15901671, 24935251]; valproic acid [PMID 23179753, 24383497, 25192806, 25979313, 28001369, 29154799]; volatile organic compound [PMID 32699268].
ZNF451 is in a complex with RORA.